SLCO4A1 (Homo sapiens): relations recorded in Comparative Toxicogenomics Database
Gene-to-gene relations here were derived automatically, often by joining two papers through a shared chemical. They need not mean that one gene acts on the other.

SLCO4A1 has its expression controlled by NOG [PMID 27188386]; TGFB1 [PMID 30165855].
SLCO4A1 is affected by 17beta-estradiol [PMID 30165855, 36828454]; 3,4-dichloroaniline [PMID 24172598]; FR900359 [PMID 37730182]; Lactic Acid [PMID 30851411]; N(alpha)-methyl-L-tryptophan [PMID 31054353]; Resveratrol [PMID 23557933]; Vanadium [PMID 19000753]; acrylamide [PMID 32763439]; aldehyde [PMID 25014914]; all-trans-retinoic acid [PMID 23724009, 23830798, 33167477]; arsenite(3-) [PMID 23974009]; benzo[a]pyrene [PMID 27901495, 30157460]; benzo[a]pyrene diol epoxide I [PMID 19150397]; bisphenol A [PMID 20678512, 26063408, 30951980, 31601247]; butanal [PMID 26079696]; cadmium atom [PMID 23362231]; caffeine [PMID 35688186]; cobalt dichloride [PMID 19320972, 19376846]; copper(II) sulfate [PMID 19549813]; coumarin [PMID 35688186]; crocidolite asbestos [PMID 25351596]; cyclosporin A [PMID 24907557, 25562108]; diazinon [PMID 22964155]; dicrotophos [PMID 28302478]; dioxygen [PMID 26516004].
SLCO4A1 is affected by diuron [PMID 24172598]; dorsomorphin [PMID 27188386]; enilconazole [PMID 32201337]; entinostat [PMID 26272509, 27188386]; ethyl methanesulfonate [PMID 23649840]; formaldehyde [PMID 23649840]; ivermectin [PMID 32959892]; lead(0) [PMID 23362231]; malathion [PMID 37047231]; methyl methanesulfonate [PMID 23649840, 26011545]; methylarsonous acid [PMID 23487506]; nickel sulfate [PMID 22714537]; pentanal [PMID 26079696]; perfluorooctanoic acid [PMID 28143724, 36326898]; potassium chromate [PMID 22714537]; propanal [PMID 26079696]; protein kinase inhibitor [PMID 28003376]; quercetin [PMID 21632981]; quinolin-8-ol [PMID 21632981]; silicon dioxide [PMID 25351596, 25895662]; sodium arsenite [PMID 28595984, 34032870]; trichostatin A [PMID 24935251]; valproic acid [PMID 25979313, 29154799]; withaferin A [PMID 33665778]; zidovudine [PMID 24292225].
SLCO4A1 is affected by zoledronic acid [PMID 24714768].